MIR576 (Homo sapiens): relations recorded in Comparative Toxicogenomics Database

MIR576 is affected by 17beta-estradiol [PMID 22113133]; Arsenic [PMID 30114287]; Licochalcone B [PMID 33647349]; Resveratrol [PMID 25605016]; hydrogen peroxide [PMID 26339600]; rifampicin [PMID 24552687]; sodium arsenite [PMID 34032870].